MNXR188034: reaction in the MetaNetX namespace

Reaction: Aequorin-dioxetanone = Excited-blue-fluorescent-proteins + CO2
Mass and charge balanced.
Compounds:
- Aequorin-dioxetanone (MNXM1101000; seedM:cpd36286), C20H14Ca3N3O3*4, charge 6, SMILES [*]CC1=C(NC2(CC3=CC=C([*])C=C3)OOC2=O)N=CC(C2=CC=C([*])C=C2)=N1~[*](~[Ca+2])(~[Ca+2])~[Ca+2]
- Excited-blue-fluorescent-proteins (MNXM1101150; seedM:cpd37097), C19H14Ca3N3O*4, charge 6, SMILES [*]CC1=C(NC(=O)CC2=CC=C([*])C=C2)N=CC(C2=CC=C([*])C=C2)=N1~[*](~[Ca+2])(~[Ca+2])~[Ca+2]
- CO2 (MNXM13; chebi:16526), CO2, charge 0, SMILES O=C=O

The same reaction in each source database:
- ModelSEED rxn48493: Aequorin-dioxetanone = CO2 + Excited-blue-fluorescent-proteins
